MNXR160181: reaction in the MetaNetX namespace

Reaction: (3R)-3-hydroxymyristoyl-[acp] + NADP(+) = 3-oxo-myristoyl-[acp] + NADPH
Not balanced or not checked.
Compounds:
- (3R)-3-hydroxymyristoyl-[acp] (MNXM1093327; biggM:m3yristacp)
- NADP(+) (MNXM5; chebi:58349), C21H25N7O17P3, charge -3, SMILES NC(=O)C1=CC=C[N+]([C@@H]2O[C@H](COP(=O)([O-])OP(=O)([O-])OC[C@H]3O[C@@H](N4C=NC5=C4N=CN=C5N)[C@H](OP(=O)([O-])[O-])[C@@H]3O)[C@@H](O)[C@H]2O)=C1
- 3-oxo-myristoyl-[acp] (MNXM1093501; biggM:oxo3myristacp)
- NADPH (MNXM738702; chebi:57783), C21H26N7O17P3, charge -4, SMILES NC(=O)C1=CN([C@@H]2O[C@H](COP(=O)([O-])OP(=O)([O-])OC[C@H]3O[C@@H](N4C=NC5=C4N=CN=C5N)[C@H](OP(=O)([O-])[O-])[C@@H]3O)[C@@H](O)[C@H]2O)C=CC1

The same reaction in each source database:
- BiGG OMR1: Nicotinamide adenine dinucleotide phosphate + (3R)-3-hydroxymyristoyl-[acp] = H+ + Nicotinamide adenine dinucleotide phosphate - reduced + 3-oxo-myristoyl-[acp]
